1,6-anhydro-N-acetylmuramate degradation in Methylorubrum extorquens (strain CM4 / NCIMB 13688) (Methylobacterium extorquens)

Class: Amino-sugar metabolism

Member: Anhydro-N-acetylmuramic acid kinase, gene anmK (Mchl_3214), UniProt B7KT22, EC 2.7.1.170
  1,6-anhydro-N-acetyl-beta-muramate + ATP + H2O = N-acetyl-D-muramate 6-phosphate + ADP + H(+) [RHEA:24952]
  Evidence for the pathway: by sequence model
